MNXR123854: reaction in the MetaNetX namespace

Reaction: a proteinogenic amino acid (MNXM1075) + 2-Oxo-6-methylthiohexanoic acid (MNXM3819) = a 2-oxo acid + L-dihomomethionine (MNXM730703)
Not balanced or not checked.
Compounds:
- a proteinogenic amino acid (MNXM1075; metacycM:Amino-Acids-20), C2H4NO2*, charge 0, SMILES [*][C@H]([NH3+])C(=O)[O-]
- 2-Oxo-6-methylthiohexanoic acid (MNXM3819; chebi:80965), C7H12O3S, charge 0, SMILES CSCCCCC(=O)C(=O)O
- a 2-oxo acid (named as in the source reaction)
- L-dihomomethionine (MNXM730703; chebi:134632), C7H15NO2S, charge 0, SMILES CSCCCC[C@H]([NH3+])C(=O)[O-]
EC numbers: 2.6.1

The same reaction in each source database:
- MetaCyc RXNQT-4345: 6-(methylsulfanyl)-2-oxohexanoate + a proteinogenic amino acid <=> L-dihomomethionine + a 2-oxo carboxylate
